Folate Metabolism in Thermotoga maritima MSB8
Subsystem of Published model T_Maritima, a genome-scale metabolic model of Thermotoga maritima MSB8. It holds 11 reactions and 9 genes.
The model file names no subsystems; reactions are grouped by the subsystem or pathway that their identifiers have in BiGG, VMH, KEGG or MetaCyc, so a group may be only a fragment of its pathway.

reaction | equation | compartment | EC | gene rule | PMID
alkaline phosphatase (Dihydroneopterin) | 2-Amino-4-hydroxy-6-(erythro-1,2,3-trihydroxypropyl)dihydropteridine triphosphate + 3 H2O -> Dihydroneopterin + 2 H+ + 3 Phosphate | cytoplasm | 3.1.3.1 | TM_0156 | -
formimidoyltransferase cyclodeaminase reversible | 5-Formiminotetrahydrofolate + 2 H+ <-> 5,10-Methenyltetrahydrofolate + Ammonium | cytoplasm | 4.3.1.4 | TM_1560 | -
methenyltetrahydrofolate cyclohydrolase | H2O + 5,10-Methenyltetrahydrofolate <-> 10-Formyltetrahydrofolate + H+ | cytoplasm | 1.5.1.15, 3.5.4.9 | TM_1767 | -
formate-tetrahydrofolate ligase | ATP + Formate + 5,6,7,8-Tetrahydrofolate <-> 10-Formyltetrahydrofolate + ADP + Phosphate | cytoplasm | - | TM_1766 | -
methylenetetrahydrofolate dehydrogenase (NADP) | 5,10-Methylenetetrahydrofolate + NADP+ <-> 5,10-Methenyltetrahydrofolate + NADPH | cytoplasm | 1.5.1.5 | TM_1767 | -
formimidoyltransferase cyclodeaminase | 5-Formiminotetrahydrofolate + L-Glutamate <-> N-Formimidoyl-L-glutamate + H+ + 5,6,7,8-Tetrahydrofolate | cytoplasm | - | TM_0843 | -
folylpolyglutamate synthetase TM | 4 ATP + 4 L-Glutamate + 5,6,7,8-Tetrahydrofolate <-> 4 ADP + 4 H+ + 4 Phosphate + Tetrahydrofolyl-[Glu](2) | cytoplasm | 6.3.2.17 | TM_0166 | -
5-Formyltetrahydrofolate | 5-Formyltetrahydrofolate + L-Glutamate + H+ -> N-Formyl-L-glutamate + 5,6,7,8-Tetrahydrofolate | cytoplasm | 2.1.2.5 | TM_0843 | -
2-amino-4-hydroxy-6-hydroxymethyldihydropteridine diphosphokinase | 2-Amino-4-hydroxy-6-hydroxymethyl-7,8-dihydropteridine + ATP -> 2-Amino-4-hydroxy-6-hydroxymethyl-7,8-dihydropteridine diphosphate + AMP + H+ | cytoplasm | - | TM_0041 | -
dihydropteroate synthase | 2-Amino-4-hydroxy-6-hydroxymethyl-7,8-dihydropteridine diphosphate + 4-Aminobenzoate -> Dihydropteroate + Diphosphate | cytoplasm | 2.5.1.15 | TM_0040 | -
5,10-methylenetetrahydrofolate reductase (NADH) reversible | 2 H+ + 5,10-Methylenetetrahydrofolate + NADH <-> 5-Methyltetrahydrofolate + NAD+ | cytoplasm | 1.5.1.20 | TM_0270 | -

Genes: TM_0156, TM_0040, TM_0166, TM_1560, TM_1766, TM_0843, TM_0041, TM_1767, TM_0270